TSC (TSC1, TSC2, AXIN, GSK3) complex
Homo sapiens, CORUM

TSC1/TSC2 complex associated with GSK3 and Axin promotes beta-catenin degradation to inhibit Wnt-stimulated TCF/LEF-dependent transcription. Beta-catenin signaling plays a role in TSC pathogenesis in vivo and suggest a novel role of GSK3 in modulating the TSC1/TSC2 complex through TSC1 phosphorylation. Since the authors did not specify GSK3, we used isoform GSK3B.

Functions: mRNA transcription; regulation of Wnt signaling pathway; TSC1-TSC2 complex; beta-catenin destruction complex binding
Disease: angiomyolipomas (AML), lymphangioleiomyomatosis (LAM)
Cell line: HEK293T cells
Purification: coimmunoprecipitation
Reference: PMID 15972957

Subunits (4):
- AXIN1 (axin 1): Axin-1
- TSC2 (TSC complex subunit 2): Tuberin
- GSK3B (glycogen synthase kinase 3 beta): Glycogen synthase kinase-3 beta
- TSC1 (TSC complex subunit 1): Hamartin
